Pathway: riboflavin biosynthesis
Organism: Staphylococcus carnosus (strain TM300)

Class: Cofactor biosynthesis

Sub-pathway: riboflavin from 2-hydroxy-3-oxobutyl phosphate and 5-amino-6-(D-ribitylamino)uracil
Step 1 of 2: 6,7-dimethyl-8-ribityllumazine synthase, gene ribH (Sca_1372), UniProt B9DN29, EC 2.5.1.78
  (2S)-2-hydroxy-3-oxobutyl phosphate + 5-amino-6-(D-ribitylamino)uracil = 6,7-dimethyl-8-(1-D-ribityl)lumazine + phosphate + 2 H2O + H(+) [RHEA:26152]
  Function: Catalyzes the formation of 6,7-dimethyl-8-ribityllumazine by condensation of 5-amino-6-(D-ribitylamino)uracil with 3,4-dihydroxy-2-butanone 4-phosphate. This is the penultimate step in the biosynthesis of riboflavin.
  Evidence for the pathway: by sequence model
